MNXR181371: alcohol dehydrogenase [NAD(P)+]

Reaction: NADP(+) + (4S)-perillyl alcohol = (S)-(-)-citronellal + NADPH
Not balanced or not checked.
Compounds:
- NADP(+) (MNXM5; chebi:58349), C21H25N7O17P3, charge -3, SMILES NC(=O)C1=CC=C[N+]([C@@H]2O[C@H](COP(=O)([O-])OP(=O)([O-])OC[C@H]3O[C@@H](N4C=NC5=C4N=CN=C5N)[C@H](OP(=O)([O-])[O-])[C@@H]3O)[C@@H](O)[C@H]2O)=C1
- (4S)-perillyl alcohol (MNXM731537; chebi:10782), C10H16O, charge 0, SMILES C=C(C)[C@@H]1CC=C(CO)CC1
- (S)-(-)-citronellal (MNXM6560; chebi:368), C10H18O, charge 0, SMILES CC(C)=CCC[C@H](C)CC=O
- NADPH (MNXM738702; chebi:57783), C21H26N7O17P3, charge -4, SMILES NC(=O)C1=CN([C@@H]2O[C@H](COP(=O)([O-])OP(=O)([O-])OC[C@H]3O[C@@H](N4C=NC5=C4N=CN=C5N)[C@H](OP(=O)([O-])[O-])[C@@H]3O)[C@@H](O)[C@H]2O)C=CC1
EC numbers: 1.1.1.71 (alcohol dehydrogenase [NAD(P)(+)])

The same reaction in each source database:
- ModelSEED rxn36036 (alcohol dehydrogenase [NAD(P)+]; ALCOHOL-DEHYDROGENASE-NADP+-RXN.c.metaexp.CPD-261_CPD-7986_NADP_NADPH; alcohol dehydrogenase [NAD(P)]; alcohol:NAD(P)+ oxidoreductase; aldehyde reductase (NADPH/NADH); retinal reductase): NADP + 3 H+ + Perillyl alcohol = NADPH + (S)-(-)-Citronellal
